2-amino-5-chlorophenol (cpd25586) in ModelSEED biochemistry

formula C6H6ClNO, charge 0, mass 143.0; SMILES Nc1ccc(Cl)cc1O; InChIKey FZCQMIRJCGWWCL-UHFFFAOYSA-N

Synonyms: 2-hydroxy-4-chloroaniline; 4-chloro-2-hydroxyaniline; 5-chloro-2-aminophenol; 5-chloro-o-aminophenol

KEGG C20669; MetaCyc CPD-9158; ChEBI 75051

Formed in:
- 1-chloro-4-hydroxylaminobenzene <=> 2-amino-5-chlorophenol (rxn25182, EC 5.4.4.1)
- H+ + 2-amino-5-chlorophenyl carbonate => CO2 + 2-amino-5-chlorophenol (rxn45126)
Consumed in:
- O2 + 2-amino-5-chlorophenol => 2-amino-5-chloromuconate semialdehyde (rxn25183, EC 1.13.11.76)
- O2 + 2-amino-5-chlorophenol => (2Z,4Z)-2-amino-5-chloro-6-oxohexa-2,4-dienoate (rxn40552, EC 1.13.11.76)